A mathematical model


Rules and equations
- uCIT = Cit * (1 + H / Kh_Cit) / P_Cit
- uATP = ATP * (1 + H / Kh_ATP) / P_ATP
- uADP = ADP * (1 + H / Kh_ADP) / P_ADP
- dHKk_AMP = dHKk_AMP0 + dfHpKa_Icorr * z3_AMP
- pKh_AMP = pKh_AMP0 + pKa_Icorr * z1_AMP + (1 / T + 1 / T0) * dHKh_AMP * 1 / R * 0.434292
- d(ADP)/dt = 0
- pKm_AMP = pKm_AMP0 + pKa_Icorr * z2_AMP + (1 / T + 1 / T0) * dHKm_AMP * 1 / R * 0.434292
- pKk_AMP = pKk_AMP0 + pKa_Icorr * z3_AMP + (1 / T + 1 / T0) * dHKk_AMP * 1 / R * 0.434292
- d(AMP)/dt = 0
- Kh_AMP = 10^(pKh_AMP * (-1))
- Km_AMP = 10^(pKm_AMP * (-1))
- d(SucCoA)/dt = 0
- Kk_AMP = 10^(pKk_AMP * (-1))
- d(Oxa)/dt = J_CTS * (-1) * 0.0166667
- uAMP = AMP * (1 + H / Kh_AMP) / P_AMP
- d(COAS)/dt = J_CTS * 0.0166667
- ai1 = 1 + uCIT / KiCIT
- ai2 = 1 + uATP / KiATP + uADP / KiADP + uAMP / KiAMP + COAS / KiCOASH + SucCoA / KiSCOA
- J_cits_f = Vmf_CTS * a * b / (Kia * KmB * ai1 + KmA * ai1 * b + KmB * ai2 * a + a * b)
- J_CTS = (J_cits_f - Vmf_CTS * p * q / Keq_CTS / (Kia * KmB * ai1 + KmA * ai1 * b + KmB * ai2 * a + a * b)) * 60
- pHBpM = H * Oxa / Kh_Oxa / (Km_Oxa * P_Oxa^2) * (-1) - H * Cit / Kh_Cit / (Km_Cit * P_Cit^2) - H * ATP / Kh_ATP / (Km_ATP * P_ATP^2) - H * ADP / Kh_ADP / (Km_ADP * P_ADP^2) - H * AMP / Kh_AMP / (Km_AMP * P_AMP^2)
- pHBpK = H * Cit / Kh_Cit / (Kk_Cit * P_Cit^2) * (-1) - H * ATP / Kh_ATP / (Kk_ATP * P_ATP^2) - H * ADP / Kh_ADP / (Kk_ADP * P_ADP^2) - H * AMP / Kh_AMP / (Kk_AMP * P_AMP^2)
- pHBpH = (1 + Mg / Km_Oxa) * Oxa / (Kh_Oxa * P_Oxa^2) + COAS / (Kh_COAS * P_COAS^2) + (1 + Mg / Km_Cit + K / Kk_Cit) * Cit / (Kh_Cit * P_Cit^2) + (1 + Mg / Km_ATP + K / Kk_ATP) * ATP / (Kh_ATP * P_ATP^2) + (1 + Mg / Km_ADP + K / Kk_ADP) * ADP / (Kh_ADP * P_ADP^2) + (1 + Mg / Km_AMP + K / Kk_AMP) * AMP / (Kh_AMP * P_AMP^2) + SucCoA / (Kh_SucCoA * P_SucCoA^2)
- pMBpH = Mg * Oxa / Km_Oxa / (Kh_Oxa * P_Oxa^2) * (-1) - Mg * Cit / Km_Cit / (Kh_Cit * P_Cit^2) - Mg * ATP / Km_ATP / (Kh_ATP * P_ATP^2) - Mg * ADP / Km_ADP / (Kh_ADP * P_ADP^2) - Mg * AMP / Km_AMP / (Kh_AMP * P_AMP^2)
- drG_CTS = drG_AcetylCoA0 * (-1) - drG_Oxa0 - drG_H2O + drG_COAS0 + drG_Cit0 + drG_H * 2
- dfH_CTS = dfH_AcetylCoA0 * (-1) - dfH_Oxa0 - dfH_H2O + dfH_COAS0 + dfH_Cit0 + dfH_H * 2
- d(H)/dt = ((pKBpM * pMBpK - a_Mg * a_K) * Phi_H + (a_K * pHBpM - pHBpK * pKBpM) * Phi_Mg * 60 + (a_Mg * pHBpK - pHBpK * pKBpM) * Phi_K * 60) / Denom * 0.0166667
- Nh_CTS = AceytlCoA_valence^2 * (-1) - Oxa_valence^2 + COAS_valence^2 + Cit_valence^2 + H_valence^2 + H_valence^2
- drG_CTSIcorr = drG_CTS - drG_Icorr * Nh_CTS * 0.001
- d(Mg)/dt = ((a_K * pMBpH - pKBpH * pMBpK) * Phi_H + (pKBpH * pHBpK - a_H * a_K) * Phi_Mg * 60 + (a_H * pMBpK - pHBpK * pMBpH) * Phi_K * 60) / Denom * 0.0166667
- dfH_CTSIcorr = dfH_CTS + dfH_Icorr * Nh_CTS
- d(K)/dt = ((a_Mg * pKBpH - pKBpM * pMBpH) * Phi_H + (a_H * pKBpM - pKBpH * pHBpM) * Phi_Mg * 60 + (pMBpH * pHBpM - a_H * a_Mg) * Phi_K * 60) / Denom * 0.0166667
- P_ATP = 1 + H / Kh_ATP + Mg / Km_ATP + K / Kk_ATP
- P_ADP = 1 + H / Kh_ADP + Mg / Km_ADP + K / Kk_ADP
- d(Cl)/dt = 0
- P_AMP = 1 + H / Kh_AMP + Mg / Km_AMP + K / Kk_AMP
- pMBpK = Mg * Cit / Km_Cit / (Kk_Cit * P_Cit^2) * (-1) - Mg * ATP / Km_ATP / (Kk_ATP * P_ATP^2) - Mg * ADP / Km_ADP / (Kk_ADP * P_ADP^2) - Mg * AMP / Km_AMP / (Kk_AMP * P_AMP^2)
- P_Cit = 1 + H / Kh_Cit + Mg / Km_Cit + K / Kk_Cit
- pMBpM = (1 + H / Kh_Oxa) * Oxa / (Km_Oxa * P_Oxa^2) + (1 + H / Kh_Cit + K / Kk_Cit) * Cit / (Km_Cit * P_Cit^2) + (1 + H / Kh_ATP + K / Kk_ATP) * ATP / (Km_ATP * P_ATP^2) + (1 + H / Kh_ADP + K / Kk_ADP) * ADP / (Km_ADP * P_ADP^2) + (1 + H / Kh_AMP + K / Kk_AMP) * AMP / (Km_AMP * P_AMP^2)
- pKBpH = K * Cit / Kk_Cit / (Kh_Cit * P_Cit^2) * (-1) - K * ATP / Kk_ATP / (Kh_ATP * P_ATP^2) - K * ADP / Kk_ADP / (Kh_ADP * P_ADP^2) - K * AMP / Kk_AMP / (Kh_AMP * P_AMP^2)
- pKBpM = K * Cit / Kk_Cit / (Km_Cit * P_Cit^2) * (-1) - K * ATP / Kk_ATP / (Km_ATP * P_ATP^2) - K * ADP / Kk_ADP / (Km_ADP * P_ADP^2) - K * AMP / Kk_AMP / (Km_AMP * P_AMP^2)
- pKBpK = (1 + H / Kh_Cit + Mg / Km_Cit) * Cit / (Kk_Cit * P_Cit^2) + (1 + H / Kh_ATP + Mg / Km_ATP) * ATP / (Kk_ATP * P_ATP^2) + (1 + H / Kh_ADP + Mg / Km_ADP) * ADP / (Kk_ADP * P_ADP^2) + (1 + H / Kh_AMP + Mg / Km_AMP) * AMP / (Kk_AMP * P_AMP^2)
- J_H = J_CTS * 2
- a_H = 1 + pHBpH
- I = (1 * H + 4 * Mg + 1 * K + 1 * Cl) * 0.5
- a_Mg = 1 + pMBpM
- a_K = 1 + pKBpK
- Denom = a_H * pKBpM * pMBpK + a_K * pHBpM * pMBpH + a_Mg * pHBpK * pKBpH - a_Mg * a_K * a_H - pHBpK * pKBpM * pMBpH - pHBpM * pMBpK * pKBpH
- alpha_H = T^2 / 1 * (-1.28466e-05) + T^3 / 1 * 9.90399e-08
- alpha_K = 1.10708 - T / 1 * 0.00154508 + 1e-06 * T^2 / 1 * 5.95584
- RTalpha = alpha_K * RT
- drG_Icorr = RTalpha * I^0.5 / (1 + I^0.5 * 1.6)
- dfH_Icorr = alpha_H * I^0.5 / (1 + I^0.5 * 1.6) * 1
- pKa_Icorr = alpha_K * (0.209984 - I^0.5 / (1 + I^0.5 * 1.6)) * 0.434216
- dfHpKa_Icorr = alpha_H * (I^0.5 / (1 + I^0.5 * 1.6) - 0.209984)
- pKm_ADP = pKm_ADP0 + pKa_Icorr * z2_ADP + (1 / T + 1 / T0) * dHKm_ADP * 1 / R * 0.434292
- pKk_ADP = pKk_ADP0 + pKa_Icorr * z3_ADP + (1 / T + 1 / T0) * dHKk_ADP * 1 / R * 0.434292
- Kh_ADP = 10^(pKh_ADP * (-1))
- Km_ADP = 10^(pKm_ADP * (-1))
- Kk_ADP = 10^(pKk_ADP * (-1))
- z1_ATP = 1 + ATP_valence^2 - (1 + ATP_valence)^2
- z2_ATP = 4 + ATP_valence^2 - (2 + ATP_valence)^2
- z3_ATP = 1 + ATP_valence^2 - (1 + ATP_valence)^2
- dHKh_ATP = dHKh_ATP0 + dfHpKa_Icorr * z1_ATP
- dHKm_ATP = dHKm_ATP0 + dfHpKa_Icorr * z2_ATP
- dHKk_ATP = dHKk_ATP0 + dfHpKa_Icorr * z3_ATP
- pKh_ATP = pKh_ATP0 + pKa_Icorr * z1_ATP + (1 / T + 1 / T0) * dHKh_ATP * 1 / R * 0.434292
- pKm_ATP = pKm_ATP0 + pKa_Icorr * z2_ATP + (1 / T + 1 / T0) * dHKm_ATP * 1 / R * 0.434292
- z1_COAS = 1 + COAS_valence^2 - (1 + COAS_valence)^2
- z2_COAS = 4 + COAS_valence^2 - (2 + COAS_valence)^2
- z3_COAS = 1 + COAS_valence^2 - (1 + COAS_valence)^2
- pKh_COAS = pKh_COAS0 + pKa_Icorr * z1_COAS
- pKm_COAS = pKm_COAS0 + pKa_Icorr * z2_COAS
- pKk_COAS = pKk_COAS0 + pKa_Icorr * z3_COAS
- pKk_ATP = pKk_ATP0 + pKa_Icorr * z3_ATP + (1 / T + 1 / T0) * dHKk_ATP * 1 / R * 0.434292
- Kh_ATP = 10^(pKh_ATP * (-1))
- Km_ATP = 10^(pKm_ATP * (-1))
- Kk_ATP = 10^(pKk_ATP * (-1))
- Kh_COAS = 10^(pKh_COAS * (-1))
- z1_ADP = 1 + ADP_valence^2 - (1 + ADP_valence)^2
- z2_ADP = 4 + ADP_valence^2 - (2 + ADP_valence)^2
- z3_ADP = 1 + ADP_valence^2 - (1 + ADP_valence)^2
- dHKh_ADP = dHKh_ADP0 + dfHpKa_Icorr * z1_ADP
- dHKm_ADP = dHKm_ADP0 + dfHpKa_Icorr * z2_ADP
- dHKk_ADP = dHKk_ADP0 + dfHpKa_Icorr * z3_ADP
- pKh_ADP = pKh_ADP0 + pKa_Icorr * z1_ADP + (1 / T + 1 / T0) * dHKh_ADP * 1 / R * 0.434292
- z1_Cit = 1 + Cit_valence^2 - (1 + Cit_valence)^2
- z2_Cit = 4 + Cit_valence^2 - (2 + Cit_valence)^2
- z3_Cit = 1 + Cit_valence^2 - (1 + Cit_valence)^2
- dHKh_Cit = dHKh_Cit0 + dfHpKa_Icorr * z1_Cit
- dHKm_Cit = dHKm_Cit0 + dfHpKa_Icorr * z2_Cit
- pKh_Cit = pKh_Cit0 + pKa_Icorr * z1_Cit + (1 / T + 1 / T0) * dHKh_Cit * 1 / R * 0.434292
- pKm_Cit = pKm_Cit0 + pKa_Icorr * z2_Cit + (1 / T + 1 / T0) * dHKm_Cit * 1 / R * 0.434292
- pKk_Cit = pKk_Cit0 + pKa_Icorr * z3_Cit
- Kh_Cit = 10^(pKh_Cit * (-1))
- Km_Cit = 10^(pKm_Cit * (-1))
- Kk_Cit = 10^(pKk_Cit * (-1))
- z1_Oxa = 1 + Oxa_valence^2 - (1 + Oxa_valence)^2
- z2_Oxa = 4 + Oxa_valence^2 - (2 + Oxa_valence)^2
- pKh_Oxa = pKh_Oxa0 + pKa_Icorr * z1_Oxa
- pKm_Oxa = pKm_Oxa0 + pKa_Icorr * z2_Oxa
- Kh_Oxa = 10^(pKh_Oxa0 * (-1))
- Km_Oxa = 10^(pKm_Oxa0 * (-1))
- z1_SucCoA = 1 + SucCoA_valence^2 - (1 + SucCoA_valence)^2
- z2_SucCoA = 4 + SucCoA_valence^2 - (2 + SucCoA_valence)^2
- z3_SucCoA = 1 + SucCoA_valence^2 - (1 + SucCoA_valence)^2
- pKh_SucCoA = pKh_SucCoA0 + pKa_Icorr * z1_SucCoA
- Kh_SucCoA = 10^(pKh_SucCoA * (-1))
- P_Oxa = 1 + H / Kh_Oxa + Mg / Km_Oxa
- P_SucCoA = 1 + H / Kh_SucCoA
- RT = 8.31446 * T
- P_COAS = 1 + H / Kh_COAS
- Keq_CTS = exp(drG_CTSIcorr / RT * (-1000)) * P_COAS * P_Cit / (P_AceytlCoA * P_Oxa) / H^2 * c0^2
- a = Oxa
- b = AcetylCoA
- p = COAS
- q = Cit
- z1_AMP = 1 + AMP_valence^2 - (1 + AMP_valence)^2
- d(AcetylCoA)/dt = J_CTS * (-1) * 0.0166667
- z2_AMP = 4 + AMP_valence^2 - (2 + AMP_valence)^2
- z3_AMP = 1 + AMP_valence^2 - (1 + AMP_valence)^2
- d(Cit)/dt = J_CTS * 0.0166667
- dHKh_AMP = dHKh_AMP0 + dfHpKa_Icorr * z1_AMP
- dHKm_AMP = dHKm_AMP0 + dfHpKa_Icorr * z2_AMP
- d(ATP)/dt = 0

Parameters
KiSCOA = 0.00014 M; AceytlCoA_valence = 0; pKm_ATP0 = 4.28; SucCoA0 = 0 mM; Cl0 = 70 mM; pKh_Oxa0 = 3.9; Oxa0 = 0 mM; H0 = 1e-07 M; SucCoA_valence = -1; pKk_AMP0 = 0.7; drG_Oxa0 = -793.29 kJ/mol; Kia = 3.33e-06 M
KiAMP = 0.006 M; dHKk_ATP0 = -1; T0 = 298.15 K; drG_AcetylCoA0 = -180.36 kJ/mol; Cit M; drG_COAS0 = 0 kJ/mol; dfH_Cit0 = -1515.11 kJ/mol; dHKh_Cit0 = -1.9; dHKh_SucCoA0 = 0; dHKk_SucCoA0 = 0; Phi_Mg M/sec; dHKm_AMP0 = -6.6
pKm_ADP0 = 3.29; J_Mg = 0 M/sec; pKm_SucCoA0 = 0; ADP M; dHKk_ADP0 = 0; COAS_valence = -1; Buffer0 = 0; dHKm_COAS0 = 0; dfH_ATP0 = -3619.21 kJ/mol; pKh_AMP0 = 6.268; AMP0 = 0 mM; COAS0 = 0 mM
drG_AMP0 = -1040.45 kJ/mol; Cl M; dHKh_ATP0 = -2; dHKk_COAS0 = 0; pKk_Cit0 = 0.6; Mg0 = 0.001 M; pKm_Oxa0 = 1.02; KiCIT = 0.0016 M; dHKh_COAS0 = 0; dfH_H = 0 kJ/mol; H2O_valence = 0; pKk_COAS0 = 0
pKm_COAS0 = 0; dfH_ADP0 = -2626.54 kJ/mol; dHKm_Cit0 = -8; dfH_H2O = -285.83 kJ/mol; dfH_COAS0 = 0 kJ/mol; J_K = 0 M/sec; dHKh_ADP0 = -2; AMP M; drG_H = 0 kJ/mol; pKk_ATP0 = 1.17; Mg M; Cit_valence = -3
KiATP = 0.0009 M; pKk_SucCoA0 = 0; pKh_COAS0 = 8.16; ATP_valence = -4; H_valence = 1; pKh_Cit0 = 5.67; Cit0 = 0 mM; drG_Cit0 = -1162.69 kJ/mol; SucCoA M; pKm_AMP0 = 1.83; pKh_SucCoA0 = 4; dHKm_ATP0 = -18
KiCOASH = 6.7e-05 M; dfH_Oxa0 = 0 kJ/mol; AcetylCoA M; Phi_K M/s; dHKk_AMP0 = 0; pKk_ADP0 = 1; Phi_H M/min; Oxa_valence = -2; drG_SucCoA0 = -509.59 kJ/mol; ATP0 = 0 mM; pKh_ATP0 = 6.71; drG_ATP0 = -2768.1 kJ/mol
dHKm_ADP0 = -15; dHKm_SucCoA0 = 0; T = 298.15 K; R = 8.31445 J/(mol*K); AMP_valence = -2; AcetylCoA0 = 0 mM; KiADP = 0.0018 M; dfH_AcetylCoA0 = 0 kJ/mol; K M; K0 = 150 mM; Vmf_CTS = 0.0001 M/s; drG_H2O = -237.19 kJ/mol
H M; Oxa M; F = 0.096484 kJ/(mol*mV); KmB = 1.4e-05 M; COAS M; KmA = 4e-06 M; dfH_AMP0 = -1635.37 kJ/mol; pKm_Cit0 = 3.51; dHKh_AMP0 = -3; dfH_SucCoA0 = 0 kJ/mol; c0 = 1 M; pKh_ADP0 = 6.496
ADP0 = 0 mM; drG_ADP0 = -1906.13 kJ/mol; ADP_valence = -3; P_AceytlCoA = 1; ATP M; dHKk_Cit0 = 0

Initial assignments
- AMP = AMP0 * 0.001
- SucCoA = SucCoA0 * 0.001
- Oxa = Oxa0 * 0.001
- COAS = COAS0 * 0.001
- H = H0
- Mg = Mg0
- K = K0 * 0.001
- Cl = Cl0 * 0.001
- AcetylCoA = AcetylCoA0 * 0.001
- Cit = Cit0 * 0.001
- ATP = ATP0 * 0.001
- ADP = ADP0 * 0.001

This is CitrateSynthase_BISEN_0 (Physiome JSim model).



MODEL NUMBER: 0418 MODEL NAME: CitrateSynthase_BISEN SHORT DESCRIPTION: Modeling the Citrate Synthase reaction. Translated from BISEN generated Matlab model. DETAILED DESCRIPTION: Citrate Synthase (EC 4.1.3.7) AcetylcoA + Oxaloacetate + H2O <-> COAS + Citrate + 2·H+ The Citrate Synthatase reaction, which is the first reaction in the TCA cycle.
Acetyl-CoA is condensed with oxaloacetate to form citrate. Citrate is then transported through the mitochondrial membrane to the cytoplasm.
Model generated from The Biochemical Simulation Environment (BISEN).
SHORTCOMINGS/GENERAL COMMENTS: - Specific inadequacies or next level steps
KEY WORDS: TCA, enzyme, BISEN, Cardiac grid, proton, inorganic phosphate, hydrolysis, magnesium, potassium, Gibbs free energy, thermodynamics, Matlab, Citrate, AcetylcoA, Oxaloacetate
REFERENCES: J. Vanlier, F. Wu, F. Qi, K. C. Vinnakota, Y. Han, R. K. Dash, F. Yang, D. A. Beard; BISEN: Biochemical Simulation Environment, Bioinformatics, Volume 25, Issue 6, 15 March 2009, Pages 836–837, https://doi.org/10.1093/bioinformatics/btp069
http://virtualrat.org/software/bisen
REVISION HISTORY: Original Author : Christmas Date: 18/mar/13 Revised by: Date: : description of revision
When citing JSim please use this reference: Butterworth E, Jardine BE, Raymond GM, Neal ML, Bassingthwaighte JB. JSim, an open-source modeling system for data analysis [v3; ref status: indexed, http://f1000r.es/3n0] F1000Research 2014, 2:288 (doi: 10.12688/f1000research.2-288.v3)